# Gevokizumab (USAN/INN)
KEGG drug D09911

Properties
Formula: C6442H9962N1710O2010S52
Exact mass: 145101.5356
Mol weight: 145191.76
Type: Peptide Monoclonal antibody
Sequence: (Heavy chain) QVQLQESGPG LVKPSQTLSL TCSFSGFSLS TSGMGVGWIR QPSGKGLEWL AHIWWDGDES YNPSLKSRLT ISKDTSKNQV SLKITSVTAA DTAVYFCARN RYDPPWFVDW GQGTLVTVSS ASTKGPSVFP LAPCSRSTSE STAALGCLVK DYFPEPVTVS WNSGALTSGV HTFPAVLQSS GLYSLSSVVT VTSSNFGTQT YTCNVDHKPS NTKVDKTVER KCCVECPPCP APPVAGPSVF LFPPKPKDTL  MISRTPEVTC  VVVDVSHEDP  EVQFNWYVDG  MEVHNAKTKP  REEQFNSTFR 300 VVSVLTVVHQ  DWLNGKEYKC  KVSNKGLPAP  IEKTISKTKG  QPREPQVYTL PPSREEMTKN  QVSLTCLVKG  FYPSDIAVEW  ESNGQPENNY  KTTPPMLDSD GSFFLYSKLT  VDKSRWQQGN  VFSCSVMHEA  LHNHYTQKSL  SLSPG (Light chain) DIQMTQSTSS LSASVGDRVT ITCRASQDIS NYLSWYQQKP GKAVKLLIYY TSKLHSGVPS RFSGSGSGTD YTLTISSLQQ EDFATYFCLQ GKMLPWTFGQ GTKLEIKRTV AAPSVFIFPP SDEQLKSGTA SVVCLLNNFY PREAKVQWKV DNALQSGNSQ ESVTEQDSKD STYSLSSTLT LSKADYEKHK VYACEVTHQG LSSPVTKSFN RGEC (Disulfide bridge: H22-H97, H147-H203, H260-H320, H366-H424, H222-H'222, H223-H'223, H226-H'226, 229-H'229, L23-L88, L134-L194, H134-L214)

Efficacy
Anti-inflammatory, Immunomodulator, Anti-IL-1beta antibody

Targets
IL1B

Pathways of the targets
MAPK signaling pathway (hsa04010)
Cytokine-cytokine receptor interaction (hsa04060)
NOD-like receptor signaling pathway (hsa04621)

Class
Immunological agent
DG02019  Interleukin inhibitor

Classification
Drug groups > Immunological agent > DG02019  Interleukin inhibitor
Target-based classification of drugs > Cytokines and receptors > Cytokines > Interleukins > IL1B

Comment
Treatment of diabetes, inflammatory disorders

Cross-references
CAS: 1129435-60-4
PubChem: 124490618
